Pathway: protein ubiquitination
Organism: Bos taurus (Bovine) (part 2 of 4)

Class: Protein modification

Member: F-box only protein 2, gene FBXO2, UniProt Q17QK6
  Location: Cytoplasm. Microsome membrane; Peripheral membrane protein; Cytoplasmic side
  Function: Substrate recognition component of a SCF (SKP1-CUL1-F-box protein) E3 ubiquitin-protein ligase complex that mediates the ubiquitination and subsequent proteasomal degradation of target proteins. Involved in the endoplasmic reticulum-associated degradation pathway (ERAD) for misfolded lumenal proteins by recognizing and binding sugar chains on unfolded glycoproteins that are retrotranslocated into the cytosol and promoting their ubiquitination and subsequent degradation. Prevents formation of cytosolic aggregates of unfolded glycoproteins that have been retrotranslocated into the cytosol. Able to recognize and bind denatured glycoproteins, preferentially those of the high-mannose type (By similarity).
Member: F-box only protein 25, gene FBXO25, UniProt Q1RMS8
  Location: Nucleus
  Function: Substrate-recognition component of the SCF (SKP1-CUL1-F-box protein)-type E3 ubiquitin ligase complex. May play a role in accumulation of expanded polyglutamine (polyQ) protein huntingtin (HTT) (By similarity).
Member: F-box only protein 3, gene FBXO3, UniProt A6H7H7
  Location: Nucleus
  Function: Substrate recognition component of the SCF (SKP1-CUL1-F-box protein)-type E3 ubiquitin ligase complex, SCF(FBXO3), which mediates the ubiquitination and subsequent proteasomal degradation of target proteins. Mediates the ubiquitination of HIPK2 and probably that of EP300, leading to rapid degradation by the proteasome. In the presence of PML, HIPK2 ubiquitination still occurs, but degradation is prevented. PML, HIPK2 and FBXO3 may act synergically to activate p53/TP53-dependent transactivation. The SCF(FBXO3) also acts as a regulator of inflammation by mediating ubiquitination and degradation of FBXL2 in response to lipopolysaccharide (LPS) (By similarity). The SCF(FBXO3) complex specifically recognizes FBXL2 phosphorylated at 'Thr-404' and promotes its ubiquitination (By similarity).
  Evidence for the pathway: by similarity
Member: F-box only protein 32, gene FBXO32, UniProt Q2KHT6
  Location: Cytoplasm. Nucleus
  Function: Substrate recognition component of a SCF (SKP1-CUL1-F-box protein) E3 ubiquitin-protein ligase complex which mediates the ubiquitination and subsequent proteasomal degradation of target proteins. Probably recognizes and binds to phosphorylated target proteins during skeletal muscle atrophy. Recognizes TERF1. Negatively regulates macrophage efferocytosis by promoting the ubiquitination of the transcription factor KLF4, suppressing the receptor tyrosine kinase MERTK transcription (By similarity). Regulates LPS-induced apoptosis and mitochondrial dysfunction through ANXA1 ubiquitination and degradation (By similarity). Mediates cyclin D1 protein stabilization via 'Lys-27'-linked ubiquitination (By similarity).
Member: F-box only protein 4, gene FBXO4, UniProt Q3T0J1
  Location: Cytoplasm
  Function: Substrate recognition component of a SCF (SKP1-CUL1-F-box protein) E3 ubiquitin-protein ligase complex that mediates the ubiquitination and subsequent proteasomal degradation of target proteins. Promotes ubiquitination of cyclin-D1 (CCND1) and its subsequent proteasomal degradation. However, it does not act as a major regulator of CCND1 stability during the G1/S transition. Recognizes TERF1 and promotes its ubiquitination together with UBE2D1. Promotes ubiquitination of FXR1 following phosphorylation of FXR1 by GSK3B, leading to FXR1 degradation by the proteasome.
  Evidence for the pathway: by similarity
Member: F-box only protein 6, gene FBXO6, UniProt Q3SX24
  Location: Cytoplasm
  Function: Substrate-recognition component of the SCF(FBXO6) E3 ubiquitin ligase complex, which specifically mediates the ubiquitination of glycosylated proteins (By similarity). The SCF(FBXO6) complex accepts ubiquitin from E2 ubiquitin-conjugating enzymes and then transfers it to lysine residues of protein substrates via isopeptide bonds (By similarity). Involved in endoplasmic reticulum-associated degradation pathway (ERAD) for misfolded lumenal proteins by recognizing and binding sugar chains on unfolded glycoproteins that are retrotranslocated into the cytosol and promoting their ubiquitination and subsequent degradation (By similarity). Able to recognize and bind denatured glycoproteins, which are modified with not only high-mannose but also complex-type oligosaccharides (PubMed:39171510). Also recognizes sulfated glycans (By similarity). Involved in DNA damage response by specifically recognizing activated CHEK1 (phosphorylated on 'Ser-345'), promoting its ubiquitination and degradation (By similarity). Ubiquitination of CHEK1 is required to ensure that activated CHEK1 does not accumulate as cells progress through S phase, or when replication forks encounter transient impediments during normal DNA replication (By similarity). Acts as a negative regulator of endoplasmic reticulum stress-induced apoptosis by mediating ubiquitination and degradation of ERO1A (By similarity). Together with ARIH1, the SCF(FBXO6) complex is also able to catalyze ubiquitination of serine and threonine residues on target proteins via oxyester linkages, as well as ubiquitination of the 6-hydroxy group N-acetylglucosamine (GlcNAc) residue carbohydrates (By similarity). In the absence of NGLY1, the SCF(FBXO6) complex recognizes and binds N-linked glycans associated with NFE2L1/NRF1 glycoprotein and recruits ARHI1: ARHI1 and UBE2L3 then ubiquitinate (1) GlcNAc residues generated by ENGASE from the N-glycans on NFE2L1/NRF1 and (2) serine and threonine residues of NFE2L1/NRF1, preventing NFE2L1/NRF1 activation (By similarity).
  Evidence for the pathway: by similarity
Member: F-box only protein 7, gene FBXO7, UniProt Q2T9S7
  Location: Cytoplasm. Nucleus. Mitochondrion. Cytoplasm, cytosol
  Function: Substrate recognition component of a SCF (SKP1-CUL1-F-box protein) E3 ubiquitin-protein ligase complex which mediates the ubiquitination and subsequent proteasomal degradation of target proteins and plays a role in several biological processes such as cell cycle, cell proliferation, or maintenance of chromosome stability. Recognizes and ubiquitinates BIRC2 and the cell cycle regulator DLGAP5. Plays a role downstream of PINK1 in the clearance of damaged mitochondria via selective autophagy (mitophagy) by targeting PRKN to dysfunctional depolarized mitochondria. Promotes MFN1 ubiquitination. Mediates the ubiquitination and proteasomal degradation of UXT isoform 2, thereby impairing the NF-kappa-B signaling pathway. Inhibits NF-kappa-B pathway also by promoting the ubiquitination of TRAF2 (By similarity). Affects the assembly state and activity of the proteasome in the cells including neurons by ubiquitinating the proteasomal subunit PSMA2 via 'Lys-63'-linked polyubiquitin chains (By similarity). Promotes 'Lys-48'-linked polyubiquitination SIRT7, leading to the hydrogen peroxide-induced cell death (By similarity).
Member: F-box only protein 9, gene FBXO9, UniProt Q3ZBT2
  Location: Cytoplasm
  Function: Substrate recognition component of a SCF (SKP1-CUL1-F-box protein) E3 ubiquitin-protein ligase complex which mediates the ubiquitination and subsequent proteasomal degradation of target proteins and plays a role in several biological processes such as cell cycle, cell proliferation, or maintenance of chromosome stability. Ubiquitinates mTORC1-bound TTI1 and TELO2 when they are phosphorylated by CK2 following growth factor deprivation, leading to their degradation. In contrast, does not mediate ubiquitination of TTI1 and TELO2 when they are part of the mTORC2 complex. As a consequence, mTORC1 is inactivated to restrain cell growth and protein translation, while mTORC2 is the activated due to the relief of feedback inhibition by mTORC1. Plays a role in maintaining epithelial cell survival by regulating the turn-over of chromatin modulator PRMT4 through ubiquitination and degradation by the proteasomal pathway (By similarity). Also regulates PPARgamma stability by facilitating PPARgamma/PPARG ubiquitination and thereby plays a role in adipocyte differentiation (By similarity).
Member: F-box/WD repeat-containing protein 7, gene FBXW7, UniProt F1MNN4
  Location: Nucleus, nucleoplasm. Chromosome
  Function: Substrate recognition component of a SCF (SKP1-CUL1-F-box protein) E3 ubiquitin-protein ligase complex which mediates the ubiquitination and subsequent proteasomal degradation of target proteins. Recognizes and binds phosphorylated sites/phosphodegrons within target proteins and thereafter brings them to the SCF complex for ubiquitination (By similarity). Identified substrates include cyclin-E (CCNE1 or CCNE2), DISC1, JUN, MYC, NOTCH1 released notch intracellular domain (NICD), NOTCH2, MCL1, MLST8, RICTOR, and probably PSEN1. Acts as a negative regulator of JNK signaling by binding to phosphorylated JUN and promoting its ubiquitination and subsequent degradation (By similarity). SCF(FBXW7) complex mediates the ubiquitination and subsequent degradation of NFE2L1 (By similarity). Involved in bone homeostasis and negative regulation of osteoclast differentiation (By similarity). Also able to promote 'Lys-63'-linked ubiquitination in response to DNA damage (By similarity). The SCF(FBXW7) complex facilitates double-strand break repair following phosphorylation by ATM: phosphorylation promotes localization to sites of double-strand breaks and 'Lys-63'-linked ubiquitination of phosphorylated XRCC4, enhancing DNA non-homologous end joining (By similarity).
  Evidence for the pathway: by similarity
Member: Protein fem-1 homolog A, gene FEM1A, UniProt Q29RM5
  Location: Mitochondrion. Cytoplasm
  Function: Substrate-recognition component of a Cul2-RING (CRL2) E3 ubiquitin-protein ligase complex of the DesCEND (destruction via C-end degrons) pathway, which recognizes a C-degron located at the extreme C terminus of target proteins, leading to their ubiquitination and degradation. The C-degron recognized by the DesCEND pathway is usually a motif of less than ten residues and can be present in full-length proteins, truncated proteins or proteolytically cleaved forms. The CRL2(FEM1A) complex specifically recognizes proteins with an arginine at the C-terminus: recognizes and binds proteins ending with -Lys/Arg-Xaa-Arg and -Lys/Arg-Xaa-Xaa-Arg C-degrons, such as SIL1 or OR51B2, leading to their ubiquitination and degradation (By similarity). Involved in PGE2-EP4-mediated inhibition of inflammation of macrophages via interaction with NFKB1 and PTGER4. Promotes inflammation in brain microglia through MAP2K4/MKK4-mediated signaling (By similarity).
  Evidence for the pathway: by similarity
Member: Protein fem-1 homolog C, gene FEM1C, UniProt A7MB89
  Function: Substrate-recognition component of a Cul2-RING (CRL2) E3 ubiquitin-protein ligase complex of the DesCEND (destruction via C-end degrons) pathway, which recognizes a C-degron located at the extreme C terminus of target proteins, leading to their ubiquitination and degradation. The C-degron recognized by the DesCEND pathway is usually a motif of less than ten residues and can be present in full-length proteins, truncated proteins or proteolytically cleaved forms. The CRL2(FEM1C) complex specifically recognizes proteins with an arginine at the C-terminus: recognizes and binds proteins ending with -Lys/Arg-Xaa-Arg and -Lys/Arg-Xaa-Xaa-Arg C-degrons, such as SIL1 or OR51B2, leading to their ubiquitination and degradation. The CRL2(FEM1C) complex mediates ubiquitination and degradation of truncated MSRB1/SEPX1 selenoproteins produced by failed UGA/Sec decoding.
  Evidence for the pathway: by similarity
Member: E3 ubiquitin-protein ligase HACE1, gene HACE1, UniProt F1N6G5, EC 2.3.2.26
  S-ubiquitinyl-[E2 ubiquitin-conjugating enzyme]-L-cysteine + [acceptor protein]-L-lysine = [E2 ubiquitin-conjugating enzyme]-L-cysteine + N(6)-ubiquitinyl-[acceptor protein]-L-lysine.
  Location: Golgi apparatus, Golgi stack membrane. Cytoplasm. Endoplasmic reticulum
  Function: E3 ubiquitin-protein ligase involved in Golgi membrane fusion and regulation of small GTPases (By similarity). Acts as a regulator of Golgi membrane dynamics during the cell cycle: recruited to Golgi membrane by Rab proteins and regulates postmitotic Golgi membrane fusion (By similarity). Acts by mediating ubiquitination during mitotic Golgi disassembly, ubiquitination serving as a signal for Golgi reassembly later, after cell division. Specifically binds GTP-bound RAC1, mediating ubiquitination and subsequent degradation of active RAC1, thereby playing a role in host defense against pathogens (By similarity). May also act as a transcription regulator via its interaction with RARB (By similarity).
  Evidence for the pathway: by similarity
Member: E3 ubiquitin-protein ligase KCMF1, gene KCMF1, UniProt Q1LZE1, EC 2.3.2.27
  S-ubiquitinyl-[E2 ubiquitin-conjugating enzyme]-L-cysteine + [acceptor protein]-L-lysine = [E2 ubiquitin-conjugating enzyme]-L-cysteine + N(6)-ubiquitinyl-[acceptor protein]-L-lysine.
  Location: Cytoplasm. Late endosome. Lysosome
  Evidence for the pathway: by similarity
Member: BTB/POZ domain-containing protein KCTD11, gene KCTD11, UniProt Q58DF7
  Function: Plays a role as a marker and a regulator of neuronal differentiation; Up-regulated by a variety of neurogenic signals, such as retinoic acid, epidermal growth factor/EGF and NGFB/nerve growth factor. Induces apoptosis, growth arrest and the expression of cyclin-dependent kinase inhibitor CDKN1B. Plays a role as a tumor repressor and inhibits cell growth and tumorigenicity of medulloblastoma (MDB). Acts as a probable substrate-specific adapter for a BCR (BTB-CUL3-RBX1) E3 ubiquitin-protein ligase complex towards HDAC1. Functions as antagonist of the Hedgehog pathway on cell proliferation and differentiation by affecting the nuclear transfer of transcription factor GLI1, thus maintaining cerebellar granule cells in undifferentiated state, this effect probably occurs via HDAC1 down-regulation, keeping GLI1 acetylated and inactive (By similarity).
Member: BTB/POZ domain-containing adapter for CUL3-mediated RhoA degradation protein 1, gene KCTD13, UniProt Q2T9W0
  Location: Nucleus
  Function: Substrate-specific adapter of a BCR (BTB-CUL3-RBX1) E3 ubiquitin-protein ligase complex required for synaptic transmission. The BCR(KCTD13) E3 ubiquitin ligase complex mediates the ubiquitination of RHOA, leading to its degradation by the proteasome, thereby regulating the actin cytoskeleton and promoting synaptic transmission.
  Evidence for the pathway: by similarity
Member: Kelch domain-containing protein 10, gene KLHDC10, UniProt Q0IIC2
  Location: Nucleus. Cytoplasm
  Function: Substrate-recognition component of a Cul2-RING (CRL2) E3 ubiquitin-protein ligase complex of the DesCEND (destruction via C-end degrons) pathway, which recognizes a C-degron located at the extreme C-terminus of target proteins, leading to their ubiquitination and degradation (By similarity). The C-degron recognized by the DesCEND pathway is usually a motif of less than ten residues and can be present in full-length proteins, truncated proteins or proteolytically cleaved forms (By similarity). The CRL2(KLHDC10) complex specifically recognizes proteins with a proline-glycine (Pro-Gly) or an alanine tail (CAT tail) at the C-terminus, leading to their ubiquitination and degradation (By similarity). The CRL2(KLHDC10) complex is involved in the ribosome-associated quality control (RQC) pathway, which mediates the extraction of incompletely synthesized nascent chains from stalled ribosomes: CRL2(KLHDC10) acts downstream of NEMF and recognizes CAT tails associated with stalled nascent chains, leading to their ubiquitination and degradation (By similarity). Participates in the oxidative stress-induced cell death through MAP3K5 activation. Inhibits PPP5C phosphatase activity on MAP3K5 (By similarity). Acts as a regulator of necroptosis (By similarity).
  Evidence for the pathway: by similarity
Member: Kelch domain-containing protein 2, gene KLHDC2, UniProt Q5E9A7
  Location: Nucleus
  Function: Substrate-recognition component of a Cul2-RING (CRL2) E3 ubiquitin-protein ligase complex of the DesCEND (destruction via C-end degrons) pathway, which recognizes a C-degron located at the extreme C terminus of target proteins, leading to their ubiquitination and degradation (By similarity). The C-degron recognized by the DesCEND pathway is usually a motif of less than ten residues and can be present in full-length proteins, truncated proteins or proteolytically cleaved forms (By similarity). The CRL2(KLHDC2) complex specifically recognizes proteins with a diglycine (Gly-Gly) at the C-terminus, leading to their ubiquitination and degradation (By similarity). The CRL2(KLHDC2) complex mediates ubiquitination and degradation of truncated SELENOK and SELENOS selenoproteins produced by failed UGA/Sec decoding, which end with a diglycine (By similarity). The CRL2(KLHDC2) complex also recognizes proteolytically cleaved proteins ending with Gly-Gly, such as the N-terminal fragment of USP1, leading to their degradation (By similarity). May also act as an indirect repressor of CREB3-mediated transcription by interfering with CREB3-DNA-binding (By similarity).
  Evidence for the pathway: by similarity
Member: Kelch domain-containing protein 3, gene KLHDC3, UniProt Q58CV6
  Location: Cytoplasm
  Function: Substrate-recognition component of a Cul2-RING (CRL2) E3 ubiquitin-protein ligase complex of the DesCEND (destruction via C-end degrons) pathway, which recognizes a C-degron located at the extreme C terminus of target proteins, leading to their ubiquitination and degradation. The C-degron recognized by the DesCEND pathway is usually a motif of less than ten residues and can be present in full-length proteins, truncated proteins or proteolytically cleaved forms. The CRL2(KLHDC3) complex specifically recognizes proteins with a glycine (Gly) at the C-terminus, leading to their ubiquitination and degradation: recognizes the C-terminal -Arg-(Xaa)n-Arg-Gly, -Arg-(Xaa)n-Lys-Gly, and -Arg-(Xaa)n-Gln-Gly degrons. The CRL2(KLHDC3) complex mediates ubiquitination and degradation of truncated SELENOV and SEPHS2 selenoproteins produced by failed UGA/Sec decoding, which end with a glycine. May be involved in meiotic recombination process.
  Evidence for the pathway: by similarity
Member: Kelch-like protein 12, gene KLHL12, UniProt E1B932
  Location: Cytoplasmic vesicle, COPII-coated vesicle
  Function: Substrate-specific adapter of a BCR (BTB-CUL3-RBX1) E3 ubiquitin ligase complex that acts as a negative regulator of Wnt signaling pathway and ER-Golgi transport. The BCR(KLHL12) complex is involved in ER-Golgi transport by regulating the size of COPII coats, thereby playing a key role in collagen export, which is required for embryonic stem (ES) cells division: BCR(KLHL12) acts by mediating monoubiquitination of SEC31 (SEC31A or SEC31B). The BCR(KLHL12) complex is also involved in neural crest specification: in response to cytosolic calcium increase, interacts with the heterodimer formed with PEF1 and PDCD6/ALG-2, leading to bridge together the BCR(KLHL12) complex and SEC31 (SEC31A or SEC31B), promoting monoubiquitination of SEC31 and subsequent collagen export. As part of the BCR(KLHL12) complex, also acts as a negative regulator of the Wnt signaling pathway by mediating ubiquitination and subsequent proteolysis of DVL3. The BCR(KLHL12) complex also mediates polyubiquitination of DRD4 and PEF1, without leading to degradation of these proteins.
Member: Kelch-like protein 13, gene KLHL13, UniProt A6QQY2
  Function: Substrate-specific adapter of a BCR (BTB-CUL3-RBX1) E3 ubiquitin-protein ligase complex required for mitotic progression and cytokinesis. The BCR(KLHL9-KLHL13) E3 ubiquitin ligase complex mediates the ubiquitination of AURKB and controls the dynamic behavior of AURKB on mitotic chromosomes and thereby coordinates faithful mitotic progression and completion of cytokinesis (By similarity).
Member: Kelch-like protein 20, gene KLHL20, UniProt Q08DK3
  Location: Cytoplasm, perinuclear region. Golgi apparatus, trans-Golgi network. Cell projection, axon. Cell projection, dendrite
  Function: Substrate-specific adapter of a BCR (BTB-CUL3-RBX1) E3 ubiquitin-protein ligase complex involved in interferon response and anterograde Golgi to endosome transport. The BCR(KLHL20) E3 ubiquitin ligase complex mediates the ubiquitination of DAPK1, leading to its degradation by the proteasome, thereby acting as a negative regulator of apoptosis. The BCR(KLHL20) E3 ubiquitin ligase complex also specifically mediates 'Lys-33'-linked ubiquitination. Involved in anterograde Golgi to endosome transport by mediating 'Lys-33'-linked ubiquitination of CORO7, promoting interaction between CORO7 and EPS15, thereby facilitating actin polymerization and post-Golgi trafficking. Also acts as a regulator of endothelial migration during angiogenesis by controlling the activation of Rho GTPases. The BCR(KLHL20) E3 ubiquitin ligase complex acts as a regulator of neurite outgrowth by mediating ubiquitination and degradation of PDZ-RhoGEF/ARHGEF11 (By similarity).
Member: Kelch-like protein 21, gene KLHL21, UniProt Q08DS0
  Location: Cytoplasm, cytoskeleton, spindle
  Function: Substrate-specific adapter of a BCR (BTB-CUL3-RBX1) E3 ubiquitin-protein ligase complex required for efficient chromosome alignment and cytokinesis. The BCR(KLHL21) E3 ubiquitin ligase complex regulates localization of the chromosomal passenger complex (CPC) from chromosomes to the spindle midzone in anaphase and mediates the ubiquitination of AURKB. Ubiquitination of AURKB by BCR(KLHL21) E3 ubiquitin ligase complex may not lead to its degradation by the proteasome (By similarity).
Member: Kelch-like protein 3, gene KLHL3, UniProt F1MBP6
  Location: Cytoplasm, cytoskeleton. Cytoplasm, cytosol
  Function: Substrate-specific adapter of a BCR (BTB-CUL3-RBX1) E3 ubiquitin ligase complex that acts as a regulator of ion transport in the distal nephron. The BCR(KLHL3) complex acts by mediating ubiquitination and degradation of WNK1 and WNK4, two activators of Na-Cl cotransporter SLC12A3/NCC in distal convoluted tubule cells of kidney, thereby regulating NaCl reabsorption. The BCR(KLHL3) complex also mediates ubiquitination and degradation of WNK3 (By similarity). The BCR(KLHL3) complex also mediates ubiquitination of CLDN8, a tight-junction protein required for paracellular chloride transport in the kidney, leading to its degradation (By similarity).
  Evidence for the pathway: by similarity
Member: Kelch-like protein 36, gene KLHL36, UniProt Q3B7M1
  Function: Probable substrate-specific adapter of an E3 ubiquitin-protein ligase complex which mediates the ubiquitination and subsequent proteasomal degradation of target proteins.
Member: Kelch-like protein 9, gene KLHL9, UniProt Q2T9Z7
  Function: Substrate-specific adapter of a BCR (BTB-CUL3-RBX1) E3 ubiquitin-protein ligase complex required for mitotic progression and cytokinesis. The BCR(KLHL9-KLHL13) E3 ubiquitin ligase complex mediates the ubiquitination of AURKB and controls the dynamic behavior of AURKB on mitotic chromosomes and thereby coordinates faithful mitotic progression and completion of cytokinesis (By similarity).
Member: E3 ubiquitin-protein ligase MARCHF2, gene MARCHF2, UniProt Q32L65, EC 2.3.2.27
  S-ubiquitinyl-[E2 ubiquitin-conjugating enzyme]-L-cysteine + [acceptor protein]-L-lysine = [E2 ubiquitin-conjugating enzyme]-L-cysteine + N(6)-ubiquitinyl-[acceptor protein]-L-lysine.
  Location: Endoplasmic reticulum membrane; Multi-pass membrane protein. Lysosome membrane; Multi-pass membrane protein. Endosome membrane; Multi-pass membrane protein. Golgi apparatus membrane; Multi-pass membrane protein. Cytoplasm. Cell membrane; Multi-pass membrane protein
  Evidence for the pathway: by similarity
Member: E3 ubiquitin-protein ligase MARCHF3, gene MARCHF3, UniProt A0JN69, EC 2.3.2.27
  S-ubiquitinyl-[E2 ubiquitin-conjugating enzyme]-L-cysteine + [acceptor protein]-L-lysine = [E2 ubiquitin-conjugating enzyme]-L-cysteine + N(6)-ubiquitinyl-[acceptor protein]-L-lysine.
  Location: Cytoplasmic vesicle membrane; Multi-pass membrane protein. Early endosome membrane; Multi-pass membrane protein
Member: E3 ubiquitin-protein ligase MARCHF5, gene MARCHF5, UniProt Q3ZC24, EC 2.3.2.27
  S-ubiquitinyl-[E2 ubiquitin-conjugating enzyme]-L-cysteine + [acceptor protein]-L-lysine = [E2 ubiquitin-conjugating enzyme]-L-cysteine + N(6)-ubiquitinyl-[acceptor protein]-L-lysine.
  Location: Mitochondrion outer membrane; Multi-pass membrane protein
  Function: Mitochondrial E3 ubiquitin-protein ligase that plays a crucial role in the control of mitochondrial morphology by acting as a positive regulator of mitochondrial fission and as an important regulator of immune response. Plays a crucial role in maintaining mitochondrial homeostasis by regulating the dynamics of mitochondria through the ubiquitination of key proteins involved in fission and fusion such as FIS1, DNM1L and MFN1 (By similarity). Acts as a critical determinant of mitotic apoptosis through both MCL1-dependent and -independent pathways (By similarity). Turns off persistent immune signaling by degrading oligomeric complexes of retinoic acid-inducible gene I/DDX58 and mitochondrial antiviral-signaling protein/MAVS formed upon RNA virus infection. Promotes STING-mediated type-I interferon production via 'Lys-63'-linked ubiquitination of STING1 thereby preserving its activity and preventing the formation of inactive STING1 polymers. Plays also an essential role in the formation of PEX3-containing vesicles in the de novo biogenesis of peroxisomes from mitochondria. Acts as a regulator of NLRP3 inflammasome activation on the mitochondria by mediating the 'Lys-27'-linked polyubiquitination of NLRP3, positively regulating the NLRP3-NEK7 complex formation and NLRP3 oligomerization (By similarity).
Member: E3 ubiquitin-protein ligase MARCHF8, gene MARCHF8, UniProt Q0VD59, EC 2.3.2.27
  S-ubiquitinyl-[E2 ubiquitin-conjugating enzyme]-L-cysteine + [acceptor protein]-L-lysine = [E2 ubiquitin-conjugating enzyme]-L-cysteine + N(6)-ubiquitinyl-[acceptor protein]-L-lysine.
  Location: Golgi apparatus membrane. Endoplasmic reticulum membrane. Cytoplasmic vesicle membrane; Multi-pass membrane protein. Lysosome membrane; Multi-pass membrane protein. Early endosome membrane; Multi-pass membrane protein
  Function: E3 ubiquitin-protein ligase that plays several important roles in innate immunity and adaptive immunity. Mediates ubiquitination of CD86 and MHC class II proteins, such as HLA-DR alpha and beta, and promotes their subsequent endocytosis and sorting to lysosomes via multivesicular bodies. Possesses a very broad antiviral activity by specifically inactivating different viral fusion proteins. Targets and ubiquitinates cytoplasmic lysine residues of viral envelope glycoproteins with single transmembrane domains leading to their lysosomal degradation. Mediates the regulation of constitutive ubiquitination and trafficking of the viral restriction factor BST2 within the endocytic pathway. Plays a role in maintenance of immune tolerance to self by promoting the turnover and proteasomal degradation of PD-L1/CD274 via ubiquitination. Catalyzes the 'Lys-63'-linked polyubiquitylation of cGAS thereby inhibiting its DNA binding ability and impairing its antiviral innate immunity. Negatively regulates IL7-mediated T-cell homeostasis by mediating 'Lys-27'-linked polyubiquitination of IL7R, leading to its lysosomal degradation.
  Evidence for the pathway: by similarity
Member: Peroxisome assembly protein 12, gene PEX12, UniProt A4FUD4
  Location: Peroxisome membrane; Multi-pass membrane protein
  Function: Component of a retrotranslocation channel required for peroxisome organization by mediating export of the PEX5 receptor from peroxisomes to the cytosol, thereby promoting PEX5 recycling (By similarity). The retrotranslocation channel is composed of PEX2, PEX10 and PEX12; each subunit contributing transmembrane segments that coassemble into an open channel that specifically allows the passage of PEX5 through the peroxisomal membrane (By similarity). PEX12 also regulates PEX5 recycling by activating the E3 ubiquitin-protein ligase activity of PEX10 (By similarity). When PEX5 recycling is compromised, PEX12 stimulates PEX10-mediated polyubiquitination of PEX5, leading to its subsequent degradation (By similarity).
  Evidence for the pathway: by similarity
Member: Pre-mRNA-processing factor 19, gene PRPF19, UniProt Q08E38, EC 2.3.2.27
  S-ubiquitinyl-[E2 ubiquitin-conjugating enzyme]-L-cysteine + [acceptor protein]-L-lysine = [E2 ubiquitin-conjugating enzyme]-L-cysteine + N(6)-ubiquitinyl-[acceptor protein]-L-lysine.
  Location: Nucleus. Nucleus, nucleoplasm. Cytoplasm, cytoskeleton, spindle. Cytoplasm. Lipid droplet
  Evidence for the pathway: by similarity
Member: E3 ubiquitin-protein ligase RNF10, gene RNF10, UniProt Q08E13, EC 2.3.2.27
  S-ubiquitinyl-[E2 ubiquitin-conjugating enzyme]-L-cysteine + [acceptor protein]-L-lysine = [E2 ubiquitin-conjugating enzyme]-L-cysteine + N(6)-ubiquitinyl-[acceptor protein]-L-lysine.
  Location: Cytoplasm. Nucleus
  Function: E3 ubiquitin-protein ligase that catalyzes monoubiquitination of 40S ribosomal proteins RPS2/us5 and RPS3/us3 in response to ribosome stalling. Part of a ribosome quality control that takes place when ribosomes have stalled during translation initiation (iRQC) or elongation. The ribosome quality control is activated in response to ribosome subunit imbalance, amino acid starvation or downstream the EIF2AK4/GCN2-mediated integrated stress response (ISR). RNF10 acts by mediating monoubiquitination of RPS2/us5 and RPS3/us3: monoubiquitinated RPS2/us5 and RPS3/us3 are then recognized by RIOK3 kinase, leading to 18S non-functional rRNA decay and degradation of the 40S ribosomal subunit. The action of RNF10 in iRQC is counteracted by USP10.
  Evidence for the pathway: by similarity
Member: RING finger protein 112, gene RNF112, UniProt Q08DF2, EC 2.3.2.27
  S-ubiquitinyl-[E2 ubiquitin-conjugating enzyme]-L-cysteine + [acceptor protein]-L-lysine = [E2 ubiquitin-conjugating enzyme]-L-cysteine + N(6)-ubiquitinyl-[acceptor protein]-L-lysine.
  Location: Membrane; Multi-pass membrane protein. Membrane; Peripheral membrane protein. Cytoplasm. Nucleus. Nucleus, nuclear body. Nucleus, nucleoplasm. Endosome. Cytoplasmic vesicle, secretory vesicle, synaptic vesicle. Postsynaptic density. Perikaryon. Cell projection, neuron projection
  Function: E3 ubiquitin-protein ligase that plays an important role in neuronal differentiation, including neurogenesis and gliogenesis, during brain development. During embryonic development initiates neuronal differentiation by inducing cell cycle arrest at the G0/G1 phase through up-regulation of cell-cycle regulatory proteins. Plays a role not only in the fetal period during the development of the nervous system, but also in the adult brain, where it is involved in the maintenance of neural functions and protection of the nervous tissue cells from oxidative stress-induced damage. Exhibits GTPase and E3 ubiquitin-protein ligase activities. Regulates dendritic spine density and synaptic neurotransmission; its ability to hydrolyze GTP is involved in the maintenance of dendritic spine density.
  Evidence for the pathway: curator inference
